Biotin biosynthesis in Bacillus cereus (strain B4264)

Class: Cofactor biosynthesis

Member: Putative 8-amino-7-oxononanoate synthase, gene bioF (BCB4264_A4228), UniProt B7HAZ0, EC 2.3.1.47
  6-carboxyhexanoyl-[ACP] + L-alanine + H(+) = (8S)-8-amino-7-oxononanoate + holo-[ACP] + CO2 [RHEA:42288]
  Cofactors: pyridoxal 5'-phosphate

Sub-pathway: biotin from 7,8-diaminononanoate
Step 1 of 2: ATP-dependent dethiobiotin synthetase BioD, gene bioD (BCB4264_A4229), UniProt B7HAZ1, EC 6.3.3.3
  (7R,8S)-7,8-diammoniononanoate + CO2 + ATP = (4R,5S)-dethiobiotin + ADP + phosphate + 3 H(+) [RHEA:15805]
  Cofactors: Mg(2+)
  Location: Cytoplasm
  Evidence for the pathway: by sequence model
Step 2 of 2: Biotin synthase, gene bioB (BCB4264_A4225), UniProt B7HAY7, EC 2.8.1.6
  (4R,5S)-dethiobiotin + (sulfur carrier)-SH + 2 reduced [2Fe-2S]-[ferredoxin] + 2 S-adenosyl-L-methionine = (sulfur carrier)-H + biotin + 2 5'-deoxyadenosine + 2 L-methionine + 2 oxidized [2Fe-2S]-[ferredoxin] [RHEA:22060]
  Cofactors: [4Fe-4S] cluster, [2Fe-2S] cluster
  Function: Catalyzes the conversion of dethiobiotin (DTB) to biotin by the insertion of a sulfur atom into dethiobiotin via a radical-based mechanism.
  Evidence for the pathway: by sequence model
